Disease: Neuropathic pain
KEGG disease H01638
Also called: Neuralgia
Category: Nervous system disease

Neuropathic pain is defined as pain caused by a lesion or disease affecting the somatosensory nervous system, and may be generated by either the peripheral or central nervous system, or both. It is especially problematic because of its severity, chronicity and resistance to simple analgesics. It may result from various causes including cervical or lumbar radiculopathy, diabetic neuropathy, cancer-related neuropathic pain, postherpetic neuralgia, HIV-related neuropathy, spinal cord injury, trigeminal neuralgia and complex regional pain syndrome type II, among others. Treatments are generally palliative and include conservative nonpharmacologic therapies, drugs and interventional therapies such as spinal cord stimulation. Analgesic agents recommended for first-line treatments are gabapentinoids, tricyclic antidepressants (TCAs) and serotonin noradrenaline reuptake inhibitors (SNRIs).

## Drugs
Carbamazepine

## Classification
Human diseases in ICD-11 classification > 08 Diseases of the nervous system > Certain disorders of the nervous system > 8E43  Pain disorders

## Comment
See also H01459 Diabetic neuropathy and H01624 Postherpetic neuralgia.

## Cross-references
ICD-11: 8E43.0
MeSH: D009437

## References
Gilron I et al. Neuropathic pain: a practical guide for the clinician. CMAJ 175:265-75 (2006) doi:10.1503/cmaj.060146
Moulin D et al. Pharmacological management of chronic neuropathic pain: revised consensus statement from the Canadian Pain Society. Pain Res Manag 19:328-35 (2014) doi:10.1155/2014/754693
